EC 4.6.1.13: phosphatidylinositol diacylglycerol-lyase (BRENDA) (part 1 of 2)
Reaction: 1-phosphatidyl-1D-myo-inositol = 1D-myo-inositol 1,2-cyclic phosphate + 1,2-diacyl-sn-glycerol
Class: Lyases > Phosphorus-oxygen lyases > Phosphorus-oxygen lyases (only sub-subclass identified to date)
Synonyms: 1-phosphatidyl-D-myo-inositol inositolphosphohydrolase (cyclic-phosphate-forming), 1-phosphatidylinositol phosphodiesterase, EC 3.1.4.10, monophosphatidylinositol phosphodiesterase, More, Phosphatidylinositol diacylglycerol-lyase, phosphatidylinositol phosphodiesterase, phosphatidylinositol phospholipase C, phosphatidylinositol-specific phospholipase C, phosphatidylinositol-specific PLC, phosphatidylinositolphospholipase C, PI-phospholipase C, PI-PLC, PLC, PLC1, PLC2, PLC3, PLC4, PLC5, PLC6
KEGG pathways: Inositol phosphate metabolism

Taguchi, R.; Asahi, Y.; Ikezawa, H. Purification and properties of phosphatidylinositol-specific phospholipase C of Bacillus thuringiensis (1980), Biochim. Biophys. Acta, 619, 48-57.
Organisms: Bacillus thuringiensis
Substrates and products: lysophosphatidylinositol + H2O -> ?; phosphatidylinositol + H2O -> diacylglycerol + myo-inositol 1,2-cyclic phosphate (product: myo-inositol-1,2-cyclic phosphate appears as sole product)
Activators (+): deoxycholate (stimulates); Triton X-100 (stimulates); Tween 20 (slight stimulation)
Inhibitors (-): Ca2+ (above 1 mM); KCl (above 10 mM); Mg2+ (above 1 mM); NaCl (above 1 mM); Zn2+ (above 1 mM)
Molecular weight: 23000 Da (gel filtration)
pH optimum: 7.5

Sundler, R.; Alberts, A.W.; Vagelos, P.R. Enzymatic properties of phosphatidylinositol inositolphosphohydrolase from Bacillus cereus. Substrate dilution in detergent-phospholipid micelles and bilayer vesicles (1978), J. Biol. Chem., 253, 4175-4179.
Organisms: Bacillus cereus
Substrates and products: lysophosphatidylinositol + H2O -> ?; phosphatidylinositol + H2O -> diacylglycerol + myo-inositol 1,2-cyclic phosphate
Metals and ions: no requirement for a divalent metal ion
Activators (+): Triton X-100 (stimulates)
Inhibitors (-): Ca2+ (2-5 mM, 50% inhibition); Mg2+ (2-5 mM, 50% inhibition); Mn2+ (2-5 mM, 50% inhibition); NaCl (at high concentrations); Zn2+ (2-5 mM, 50% inhibition)
Ki: 2-5 mM for Mg2+; 2-5 mM for Mn2+; 2-5 mM for Zn2+; 2-5 mM for Ca2+
Subunits: monomer (1 * 29000, SDS-PAGE)
Molecular weight: 29000 Da (gel filtration)

Ikezawa, H.; Yamanegi, M.; Taguchi, R.; Miyashita, T.; Ohyabu, T. Studies on phosphatidylinositol phosphodiesterase (phospholipase C type) of Bacillus cereus. I. purification, properties and phosphatase-releasing activity (1976), Biochim. Biophys. Acta, 450, 154-164.
Organisms: Bacillus cereus
Substrates and products: phosphatidylinositol + H2O -> diacylglycerol + myo-inositol 1,2-cyclic phosphate (product: diacylglycerol and a mixture of myo-inositol 1-phosphate and myo-inositol 1,2-cyclic phosphate)
Metals and ions: no requirement for a divalent metal ion
KM: 1.4 mM for phosphatidylinositol
Specific activity: 13.74 µmol/min/mg
Molecular weight: 29000 Da (gel filtration)
pH optimum: 7.2-7.5

Koke, J.A.; Yang, M.; Henner, D.J.; Volwerk, J.J.; Griffith, O.H. High-level expression in Escherichia coli and rapid purification of phosphatidylinositol-specific phospholipase C from Bacillus cereus and Bacillus thuringiensis (1991), Protein Expr. Purif., 2, 51-58.
Organisms: Bacillus cereus, Bacillus thuringiensis
Substrates and products: phosphatidylinositol + H2O -> diacylglycerol + myo-inositol 1,2-cyclic phosphate [Bacillus cereus, Bacillus thuringiensis]
Cloning: expression in Escherichia coli, construction of four vectors for high-level expression [Bacillus cereus, Bacillus thuringiensis]

Iwasaki, Y.; Niwa, S.; Nakano, H.; Nagasawa, T.; Yamane, T. Purification and properties of phosphatidylinositol-specific phospholipase C from Streptomyces antibioticus (1994), Biochim. Biophys. Acta, 1214, 221-228.
Organisms: Streptomyces antibioticus
Substrates and products: phosphatidylinositol + H2O -> diacylglycerol + myo-inositol 1,2-cyclic phosphate (specific for)
Metals and ions: Ca2+ (required)
Activators (+): deoxycholate; diacylglycerol (activates); diethyl ether (strongly activates); SDS (strongly activates)
Inhibitors (-): Cd2+; EDTA; EGTA; Hg2+; Zn2+
Specific activity: 16.1 µmol/min/mg
Subunits: x * 15000, alpha-peptide, + x * 23000, beta-peptide, SDS-PAGE
Molecular weight: 15000 Da (x * 15000, alpha-peptide, + x * 23000, beta-peptide, SDS-PAGE); 23000 Da (nondenaturing PAGE)
pH optimum: 7
Temperature optimum: 30 °C
Temperature range: 20-70 °C (20°C: about 80% of maximal activity, 70°C: about 35% of maximal activity)
Thermal stability: 50 °C (pH 8.0, 30 min, stable below)

Bullock, T.L.; Ryan, M.; Kim, S.L.; Remington, S.J.; Griffith, O.H. Crystallization of phosphatidylinositol-specific phospholipase C from Bacillus cereus (1993), Biophys. J., 64, 784-791.
Organisms: Bacillus cereus
Substrates and products: phosphatidylinositol + H2O -> diacylglycerol + myo-inositol 1,2-cyclic phosphate

Itami, C.; Kimura, Y.; Taguchi, R.; Ikezawa, H.; Nakayashi, T. Growth inhibition, morphological change, and ectoenzyme release of LLC-PK1 cells by phosphatidylinositol-specific phospholipase C of Bacillus thuringiensis (1997), Biosci. Biotechnol. Biochem., 61, 776-781.
Organisms: Bacillus thuringiensis
Substrates and products: approximately 20% of the alkaline phosphodiesterase I activity is released from the apical surface of the pig LLC-PK1 cells by the action of the 1-phosphatidylinositol phosphodiesterase; phosphatidylinositol + H2O -> diacylglycerol + myo-inositol 1,2-cyclic phosphate
Application: analysis (use of the enzyme and specific antibodies for the enzyme for the examination of the growth inhibition, morphological change and ectoenzyme release of the LLC-PK1 cells from pig, effective for the investigation of the function of the glycosyl-phosphatidylinositol-anchor protein)

Vizitiu, D.; Kriste, A.G.; Campbell, A.S.; Thatcher, G.R.J. Inhibition of phosphatidylinositol-specific phospholipase C: studies on synthetic substrates, inhibitors and a synthetic enzyme (1996), J. Mol. Recognit., 9, 197-209.
Organisms: Bacillus cereus
Substrates and products: phosphatidylinositol + H2O -> diacylglycerol + myo-inositol 1,2-cyclic phosphate
Inhibitors (-): AOT (bis(2-ethylhexyl)sulfosuccinate); vanadate

Moser, J.; Gerstel, B.; Meyer, J.E.; Chakraborty, T.; Wehland, L.; Heinz, D.W. Crystal structure of the phosphatidylinositol-specific phospholipase C from the human pathogen Listeria monocytogenes (1997), J. Mol. Biol., 273, 269-282.
Organisms: Listeria monocytogenes
Substrates and products: phosphatidylinositol + H2O -> diacylglycerol + myo-inositol 1,2-cyclic phosphate

Heinz, D.W.; Ryan, M.; Bullock, T.L.; Griffith, O.H. Crystal structure of the phosphatidylinositol-specific phospholipase C from Bacillus cereus in complex with myo-inositol (1995), EMBO J., 14, 3855-3863.
Organisms: Bacillus cereus
Substrates and products: phosphatidylinositol + H2O -> diacylglycerol + myo-inositol 1,2-cyclic phosphate
Crystal structure: in complex with myo-inositol

Kravchuk, A.V.; Zhao, L.; Kubiak, R.J.; Bruzik, K.S.; Tsai, M.D. Mechanism of phosphatidylinositol-specific phospholipase C: Origin of unusually high nonbridging thio effects (2001), Biochemistry, 40, 5433-5439.
Organisms: Bacillus sp. (in: Bacteria)
Reaction and mechanism: 1-phosphatidyl-1D-myo-inositol = 1D-myo-inositol 1,2-cyclic phosphate + 1,2-diacyl-sn-glycerol (mechanism)
Substrates and products: 1-phosphatidyl-1D-myo-inositol -> 1D-myo-inositol 1,2-cyclic phosphate + diacylglycerol (catalytic mechanism, role of Arg-69, the bidentate nature of Arg-69 is the origin of the large thio effects and stereoselectivity in PI-PLC, its function is to bring the phosphate group and the 2-OH group of inositol into proximity and to induce proper alignment for nucleophilic attack, and possibly to lower the pKa of the 2-OH)
Variants: R69A (mutant is specifically activated by guanidinium hydrochloride); R69C (site-directed chemical modification of the cysteine residue replacing Arg-69, mutant PI-PLCs featuring bidentate side chains at this position display significantly higher activity, higher thio effects, and greater stereoselectivity than do those with monodentate side chains); R69G (mutant is specifically activated by guanidinium hydrochloride)
Molecular weight: 34460 Da (R69C mutant PI-PLC, electrospray ionization mass spectrometry)
pH optimum: 7.5 (assay at)
Temperature optimum: 37 °C (assay at)
Purification: R69C mutant PI-PLC

Ryan, M.; Liu, T.; Dahlquist, F.W.; Griffith, O.H. A catalytic diad involved in substrate-assisted catalysis: NMR study of hydrogen bonding and dynamics at the active site of phosphatidylinositol-specific phospholipase C (2001), Biochemistry, 40, 9743-9750.
Organisms: Bacillus cereus
Reaction and mechanism: 1-phosphatidyl-1D-myo-inositol = 1D-myo-inositol 1,2-cyclic phosphate + 1,2-diacyl-sn-glycerol (mechanism)
Substrates and products: 1-phosphatidyl-1D-myo-inositol -> 1D-myo-inositol 1,2-cyclic phosphate + diacylglycerol (a catalytic diad at the active site composed of Asp-274 and His-32 is involved in substrate-assisted catalysis, its function is to hydrogen-bond with the 2-OH of phosphatidylinositol to form a catalytic triad, catalytic mechanism; product: PI-PLC catalyzes in a second step the slow hydrolysis of 1D-myo-inositol 1,2-cyclic phosphate to form myo-inositol 1-phosphate)
Variants: D274A (mutation of an catalytic diad residue, mutant with abolished activity, NMR study); D274N (mutation of an catalytic diad residue, 4.2% of wild-type activity); H32A (mutation of an catalytic diad residue, mutant with abolished activity, NMR study)
pH optimum: 7 (assay at)
Temperature optimum: 37 °C (assay at)
Crystal structure: X-ray crystal structure
Purification: recombinant wild-type and mutant PI-PLC

Kravchuk, A.V.; Zhao, L.; Bruzik, K.S.; Tsai, M.D. Engineering a catalytic metal binding site into a calcium-independent phosphatidylinositol-specific phospholipase C leads to enhanced stereoselectivity (2003), Biochemistry, 42, 2422-2430.
Organisms: Bacillus sp. (in: Bacteria)
Reaction and mechanism: 1-phosphatidyl-1D-myo-inositol = 1D-myo-inositol 1,2-cyclic phosphate + 1,2-diacyl-sn-glycerol (mechanism)
Substrates and products: 1-phosphatidyl-1D-myo-inositol -> 1D-myo-inositol 1,2-cyclic phosphate + diacylglycerol (PLC accepts only nonphosphorylated phosphatidylinositol substrates and produces cyclic inositol phosphate as final product, which is hydrolyzed at a 1000fold lower rate, catalytic mechanism, uses a guanidinium group of Arg-69 during catalysis)
Metals and ions: Ca2+ (41fold activation of R69D mutant, slight activation of wild-type PI-PLC); Cd2+ (activates R69D mutant at low concentrations, no activation of wild-type PI-PLC); Co2+ (activates R69D mutant at low concentrations, no activation of wild-type PI-PLC); Li+ (5fold activation of R69D mutant, slight activation of wild-type PI-PLC); Mg2+ (35fold activation of R69D mutant, slight activation of wild-type PI-PLC); Mn2+ (activates R69D mutant at low concentrations, slight activation of wild-type PI-PLC); wild-type PI-PLC is calcium-independent; Sr2+ (9fold activation of R69D mutant, slight activation of wild-type PI-PLC)
Inhibitors (-): Cd2+ (severe inhibition of wild-type PI-PLC); Co2+ (severe inhibition of wild-type PI-PLC); Ni2+ (severe inhibition of wild-type PI-PLC); Zn2+ (severe inhibition of wild-type PI-PLC, complete inhibition of R69D mutant below 1 mM)
Specific activity: values for wild-type and several mutant PI-PLCs in presence of 0.1 mM or 1 mM Ca2+ and in absence of Ca2+; 3560 µmol/min/mg (pH 7.5, 37°C, wild-type PI-PLC, in absence of Ca2+)
Variants: D33N/R69D (PI-PLC double mutant, 50fold activation by 1 mM Ca2+); R69A (mutation of the catalytic Arg-69, not activated by Ca2+); R69C (mutation of the catalytic Arg-69, not activated by Ca2+); R69D (reduced activity compared with wild-type enzyme, mutant is activated by Ca2+, mutation engineers a catalytic metal binding site into the calcium-independent PI-PLC leading to enhanced stereoselectivity); R69E (mutation of the catalytic Arg-69, inactive mutant, not activated by Ca2+); R69G (mutation of the catalytic Arg-69, not activated by Ca2+); R69N (mutation of the catalytic Arg-69, not activated by Ca2+)
pH optimum: 7.5 (assay at)
Temperature optimum: 37 °C (assay at)
Purification: PI-PLC mutants

Wehbi, H.; Feng, J.; Kolbeck, J.; Ananthanarayanan, B.; Cho, W.; Roberts, M.F. Investigating the interfacial binding of bacterial phosphatidylinositol-specific phospholipase C (2003), Biochemistry, 42, 9374-9382.
Organisms: Bacillus thuringiensis
Reaction and mechanism: 1-phosphatidyl-1D-myo-inositol = 1D-myo-inositol 1,2-cyclic phosphate + 1,2-diacyl-sn-glycerol (general acid/general base mechanism)
Substrates and products: 1-phosphatidyl-1D-myo-inositol -> 1D-myo-inositol 1,2-cyclic phosphate + diacylglycerol (general acid/general base mechanism, enhanced activity when phosphatidylinositol is present in an interface compared to monomeric substrate; product: PI-PLC catalyzes the hydrolysis of myo-inositol 1,2-cyclic phosphate to myo-inositol 1-phosphate)
Activators (+): phosphatidic acid (binding to nonsubstrate anionic interfaces enhances the catalytic activity of PI-PLC, interfacial binding studies, activation mechanism); phosphatidylcholine (binding to nonsubstrate zwitterionic phosphatidylcholine interfaces enhances the catalytic activity of PI-PLC, interfacial binding studies, activation mechanism); phosphatidylglycerol (binding to nonsubstrate anionic interfaces enhances the catalytic activity of PI-PLC, interfacial binding studies, activation mechanism); phosphatidylmethanol (binding to nonsubstrate anionic interfaces enhances the catalytic activity of PI-PLC, interfacial binding studies, activation mechanism); phosphatidylserine (binding to nonsubstrate anionic interfaces enhances the catalytic activity of PI-PLC, interfacial binding studies, activation mechanism)
Variants: K44A (interfacial binding study); R69D (active site mutant with low specific activity towards phosphatidylinositol, interfacial binding study); W242A (interfacial binding study); W47A (interfacial binding study); W47A/W242A (double mutant, interfacial binding study)
pH optimum: 7.1 (cleavage of phosphatidylinositol solubilized in diheptanoyl phosphatidylcholine)
pH range: 8 (cleavage of phosphatidylinositol solubilized in diheptanoyl phosphatidylcholine, drop in activity around pH 8, consistent with the drop in binding affinity for activating surfaces)
pI: 5.4 (theoretical pI)
Cloning: wild-type and mutant PI-PLC, expression in Escherichia coli BL21
Purification: recombinant wild-type and mutant PI-PLC

Wehbi, H.; Feng, J.; Roberts, M.F. Water-miscible organic cosolvents enhance phosphatidylinositol-specific phospholipase C phosphotransferase as well as phosphodiesterase activity (2003), Biochim. Biophys. Acta, 1613, 15-27.
Organisms: Bacillus thuringiensis
Substrates and products: 1-phosphatidyl-1D-myo-inositol -> 1D-myo-inositol 1,2-cyclic phosphate + diacylglycerol (aggregated substrate is preferred over monomeric substrate; product: a cyclic phosphodiesterase activity of PI-PLC converts 1D-myo-inositol 1,2-cyclic phosphate to inositol 1-phosphate); not: phosphatidylcholine
Metals and ions: Ca2+-independent
Activators (+): dimethylformamide (water-miscible, enhances phosphotransferase activity); Dimethylsulfoxide (water-miscible, enhances phosphotransferase activity); Isopropanol (water-miscible, maximum activation at 30%, activates regardless of the type of phosphatidylinositol substrate, enhances phosphotransferase activity); isopropanol and diheptanoylphosphatidylcholine activate the hydrolytic activity towards 1D-myo-inositol 1,2-cyclic phosphate, PI-PLC exhibits kinetic interfacial activation; phosphatidylcholine (activates)
Inhibitors (-): myo-inositol (weak)
Specific activity: phosphotransferase activity towards phosphatidylinositol in several aggregation states in the absence and presence of 30% isopropanol
pH optimum: 7.5 (assay at)
Thermal stability: 25 °C (some thermal unfolding of PI-PLC occurs); 30 °C (Tm-value in presence of 30% isopropanol, myo-inositol enhances thermostability in isopropanol); 53.6 °C (Tm-value in absence of 30% isopropanol)
Stability: myo-inositol stabilizes
Organic solvents: isopropanol (water/isopropanol mixture decreases stability, at 4°C protein secondary structure is stable for at least 1 week in 30% isopropanol, Tm-value for PI-PLC thermal denaturation decreases linearly with added isopropanol, in presence of 30% isopropanol the Tm-value decreases from 53.6 to 30°C, myo-inositol enhances thermostability in isopropanol)
Cloning: expression in Escherichia coli MM294
Purification: recombinant PI-PLC

Ryan, M.; Zaikova, T.O.; Keana, J.F.W.; Goldfine, H.; Griffith, O.H. Listeria monocytogenes phosphatidylinositol-specific phospholipase C: Activation and allostery (2002), Biophys. Chem., 101-102, 347-358.
Organisms: Listeria monocytogenes
Natural substrates and products: 1-phosphatidyl-1D-myo-inositol -> 1D-myo-inositol 1,2-cyclic phosphate + diacylglycerol (natural aggregate substrate, PI-PLC is a virulence factor of the animal and human pathogen)
Substrates and products: 1-phosphatidyl-1D-myo-inositol -> 1D-myo-inositol 1,2-cyclic phosphate + sn-1,2-diacylglycerol (natural aggregate substrate, two-site enzyme model with interfacial cooperativity between the active site and a lipid-binding subsite, presumably adjacent to the active site); methyl-fluorescein myo-inositol phosphate -> D-myo-inositol 1,2-cyclic phosphate + methyl-fluorescein (monomeric substrate, only the D-enantiomer is active)
Metals and ions: Mg2+ (MgCl2, activates); salts have an activity-enhancing effect
Activators (+): dihexanoyl phosphatidylcholine (activates, 4-5fold increase in catalytic efficiency, binds to a lipid-binding subsite, not to the active site, maximal activation at 0.4 mM)
KM: kinetics, two-site kinetic model; 0.061 mM for methyl-fluorescein myo-inositol phosphate (pH 7)
kcat: 66 s-1 for methyl-fluorescein myo-inositol phosphate (pH 7)
Specific activity: 30 µmol/min/mg (pH 7.2, phosphatidylinositol as substrate, in absence of MgCl2); 700-1300 µmol/min/mg (pH 7.2, phosphatidylinositol as substrate, in presence of MgCl2)
Molecular weight: 32900 Da
pH optimum: 7-7.2 (assay at)
Crystal structure: recombinant PI-PLC
Cloning: PI-PLC gene is part of the virulence gene cluster, overexpression in Escherichia coli MM294
Purification: recombinant PI-PLC
Application: medicine (PI-PLC is a virulence factor of the animal and human pathogen causing listeriosis)

Birrell, G.B.; Zaikova, T.O.; Rukavishnikov, A.V.; Keana, J.F.W.; Griffith, O.H. Allosteric interactions within subsites of a monomeric enzyme: Kinetics of fluorogenic substrates of PI-specific phospholipase C (2003), Biophys. J., 84, 3264-3275.
Organisms: Bacillus cereus
Reaction and mechanism: 1-phosphatidyl-1D-myo-inositol = 1D-myo-inositol 1,2-cyclic phosphate + 1,2-diacyl-sn-glycerol (mechanism)
Natural substrates and products: 1-phosphatidyl-1D-myo-inositol -> 1D-myo-inositol 1,2-cyclic phosphate + diacylglycerol (natural substrate)
Substrates and products: 1-phosphatidyl-1D-myo-inositol -> 1D-myo-inositol 1,2-cyclic phosphate + diacylglycerol (cleaves phosphatidylinositol in a rapid intramolecular transphosphorylation reaction forming the products, in a second reaction the cyclic phosphorylase activity of PI-PLC catalyzes the slow hydrolysis of 1D-myo-inositol 1,2-cyclic phosphate to D-myo-inositol 1-phosphate, utilizes His-32 and His-82 in a general acid catalysis mechanism); butyl-fluorescein myo-inositol phosphate -> D-myo-inositol 1,2-cyclic phosphate + butyl-fluorescein (two substrate molecules bind to enzyme, one at the active site and one at a subsite, causing an increase in activity, subsite interactions of PI-PLC); methyl-fluorescein myo-inositol phosphate -> D-myo-inositol 1,2-cyclic phosphate + methyl-fluorescein (substrate binds only to the active site and not to the activator site)
Activators (+): butyl-fluorescein myo-inositol phosphate (two molecules bind to enzyme, one at the active site and one at a subsite, causing an increase in activity, kinetics); dihexanoylphosphatidylcholine (non-substrate activator lipid, maximum PI-PLC activity at 0.7-1 mM)
KM: kinetics of butyl-fluorescein myo-inositol phosphate and methyl-fluorescein myo-inositol phosphate cleavage, two-site kinetic model; 0.14 mM for methyl-fluorescein myo-inositol phosphate (pH 7, 25°C, in presence of dihexanoylphosphatidylcholine); 0.81 mM for methyl-fluorescein myo-inositol phosphate (pH 7, 25°C, in absence of dihexanoylphosphatidylcholine)
Subunits: monomer (1 * 35000)
Molecular weight: 35000 Da (1 * 35000)
pH optimum: 7 (assay at)
Temperature optimum: 25 °C (assay at)

Villar, A.V.; Goni, F.M.; Alonso, A. Diacylglycerol effects on phosphatidylinositol-specific phospholipase C activity and vesicle fusion (2001), FEBS Lett., 494, 117-120.
Organisms: Bacillus cereus
Substrates and products: 1-phosphatidyl-1D-myo-inositol -> 1D-myo-inositol 1,2-cyclic phosphate + diacylglycerol
Activators (+): diacylglycerol (activates, increases the hydrolytic activity of PI-PLC on large unilamellar vesicles containing 5-40% phosphatidylinositol)
Temperature optimum: 39 °C (assay at)

Feng, J.; Wehbi, H.; Roberts, M.F. Role of tryptophan residues in interfacial binding of phosphatidylinositol-specific phospholipase C (2002), J. Biol. Chem., 277, 19867-19875.
Organisms: Bacillus thuringiensis
Substrates and products: 1-phosphatidyl-1D-myo-inositol -> 1D-myo-inositol 1,2-cyclic phosphate + diacylglycerol (Trp-47 and Trp-242 residues are important for enzyme to bind to interfaces, both activating zwitterionic and substrate anionic surfaces, micellar phosphatidylinositol is a better substrate than monomeric phosphatidylinositol; product: a cyclic phosphodiesterase activity of PI-PLC converts 1D-myo-inositol 1,2-cyclic phosphate to inositol 1-phosphate); not: phosphatidylcholine
Activators (+): Isopropanol (30%, activates); PI-PLC exhibits several types of kinetic interfacial activation by interfaces, roles of Trp-47 and Trp-242; phosphatidylcholine (activates)
Inhibitors (-): myo-inositol (poor competitive inhibitor)
KM: kinetic data
Specific activity: specific activities of wild-type and mutant PI-PLCs towards 1D-myo-inositol 1,2-cyclic phosphate in the absence and presence of different activators; 401 µmol/min/mg (W47I mutant PI-PLC, phosphotransferase activity); 556 µmol/min/mg (wild-type PI-PLC, phosphotransferase activity); 558 µmol/min/mg (W47F mutant PI-PLC, phosphotransferase activity); 658 µmol/min/mg (W242F mutant PI-PLC, phosphotransferase activity); 684 µmol/min/mg (W242I mutant PI-PLC, phosphotransferase activity)
Localisation: cytoplasm (recombinant PI-PLC, expressed in Escherichia coli BL21)
Variants: W178A (mutant with reduced stability and specific activity, study of kinetic activation by micellar phosphatidylcholine); W242A (active enzyme, partitioning of mutant enzyme to vesicles is decreased by more than 10fold, study of kinetic activation by micellar phosphatidylcholine); W242F (kinetic analysis, binding studies to phosphatidylcholine vesicles); W242I (kinetic analysis, binding studies to phosphatidylcholine vesicles); W280A (mutant with reduced stability, study of kinetic activation by micellar phosphatidylcholine); W47A (active enzyme, partitioning of mutant enzyme to vesicles is decreased by more than 10fold, study of kinetic activation by micellar phosphatidylcholine); W47A/W242A (double mutant, no affinity for phospholipid surfaces, no kinetic activation by micellar phosphatidylcholine); W47F (kinetic analysis, binding studies to phosphatidylcholine vesicles); W47I (kinetic analysis, binding studies to phosphatidylcholine vesicles)
Thermal stability: 41.5 °C (Tm-value, pH 8, W178A mutant PI-PLC); 47 °C (Tm-value, pH 8, W280A mutant PI-PLC); 53.6 °C (Tm-value, pH 8, W47A mutant PI-PLC); 54.4 °C (Tm-value, pH 8, wild-type PI-PLC); 54.6 °C (Tm-value, pH 8, W47A/W242A double mutant PI-PLC); 56.2 °C (Tm-value, pH 8, W242A mutant PI-PLC)
Cloning: overexpression in Escherichia coli BL21

Feng, J.; Bradley, W.D.; Roberts, M.F. Optimizing the interfacial binding and activity of a bacterial phosphatidylinositol-specific phospholipase C (2003), J. Biol. Chem., 278, 24651-24657.
Organisms: Bacillus thuringiensis
Substrates and products: 1-phosphatidyl-1D-myo-inositol the active site is located at the C-terminal side; products: 1D-myo-inositol 1,2-cyclic phosphate + diacylglycerol
Activators (+): diheptanoyl phosphatidylcholine activates; Isopropanol water-miscible, 30%, activates; phosphatidylcholine PI-PLC is activated by nonsubstrate interfaces such as phosphatidylcholine micelles or bilayers, activation corresponds with partial insertion into the interface of Trp-47 and Trp-242 in the rim of the alphabeta-barrel
Variants: G238W study of the kinetic activation by diheptanoyl phosphatidylcholine and water-miscible isopropanol; G238W/W242A double mutant with enhanced activation and affinity for phosphatidylcholine interfaces above that of wild-type PI-PLC; G48W/W47A double mutant, study of the kinetic activation by diheptanoyl phosphatidylcholine and water-miscible isopropanol; I43W/W47A double mutant with recovered kinetic interfacial activation, lower specific activity than wild-type PI-PLC; M49W/W47A double mutant, study of the kinetic activation by diheptanoyl phosphatidylcholine and water-miscible isopropanol; tryptophan rescue mutagenesis, reinsertion of a Trp at a different place in helix B in the W47A mutant or in the loop of the W242A mutant; N243W/W242A double mutant, study of the kinetic activation by diheptanoyl phosphatidylcholine and water-miscible isopropanol; Q45W/W47A double mutant, study of the kinetic activation by diheptanoyl phosphatidylcholine and water-miscible isopropanol; S236W/W242A double mutant, study of the kinetic activation by diheptanoyl phosphatidylcholine and water-miscible isopropanol; W242A mutant with much weaker binding to interfaces and lower kinetic interfacial activation; W47A mutant with much weaker binding to interfaces and lower kinetic interfacial activation
Cloning: overexpression in Escherichia coli BL21
Purification: recombinant PI-PLC
Organic Solvent Stability: isopropanol water-miscible, 30%, activates
Specific activity (µmol/min/mg): additional information
Temperature Stability [°C]: 54.4 Tm-value, wild-type PI-PLC
pH Optimum: 7 assay at

Zhao, L.; Liao, H; Tsai, M.D. The catalytic role of aspartate in a short strong hydrogen bond of the Asp274-His32 catalytic dyad in phosphatidylinositol-specific phospholipase C can be substituted by a chloride-ion (2004), J. Biol. Chem., 279, 31995-32000.
Organisms: Bacillus thuringiensis
Reaction and mechanism: 1-phosphatidyl-1D-myo-inositol = 1D-myo-inositol 1,2-cyclic phosphate + 1,2-diacyl-sn-glycerol (mechanism)
Substrates and products: 1-phosphatidyl-1D-myo-inositol -> 1D-myo-inositol 1,2-cyclic phosphate + diacylglycerol (catalyzes the cleavage of the phosphorus-oxygen bond in phosphatidylinositol, catalytic role of aspartate in a short strong hydrogen bond of the Asp274-His32 catalytic dyad, catalytic mechanism, active site structure)
Metals and ions: Cl- (1 M, 2-3fold activation of wild-type PI-PLC)
KM: kinetic data
Variants: D274A (catalytic aspartate mutation, 0.005% of wild-type activity, no activation by exogenous anions); D274E (catalytic aspartate mutation, 50% of wild-type activity, no activation by chloride ions); D274G (catalytic aspartate mutation, activation of mutant PI-PLC by exogenous anions, e.g. Cl-); D274N (catalytic aspartate mutation, 40fold decreased activity compared with wild-type enzyme, no activation by chloride ions)
pH optimum: 6-9 (wild-type PI-PLC, in the absence of 1 M Cl-); 7-8 (wild-type PI-PLC, in the presence of 1 M Cl-)
pH range: pH-dependence study of wild-type and mutant PI-PLC
Crystal structure: wild-type and D274N mutant PI-PLC
Purification: wild-type and mutant PI-PLC

Poussin, M.A.; Goldfine, H. Involvement of Listeria monocytogenes phosphatidylinositol-specific phospholipase C and host protein kinase C in permeabilization of the macrophage phagosome (2005), Infect. Immun., 73, 4410-4413.
Organisms: Listeria monocytogenes
Natural substrates and products: the enzyme activates a host protein kinase C cascade which promotes escape of the bacterium from a macrophage-like cell phagosome
Names used: phosphatidylinositol-specific phospholipase C

Wei, Z.; Schnupf, P.; Poussin, M.A.; Zenewicz, L.A.; Shen, H.; Goldfine, H. Characterization of Listeria monocytogenes expressing anthrolysin O and phosphatidylinositol-specific phospholipase C from Bacillus anthracis (2005), Infect. Immun., 73, 6639-6646.
Organisms: Bacillus anthracis
Natural substrates and products: the enzyme may have a role in Bacillus anthracis pathogenesis
Substrates and products: enzyme from Bacillus anthracis unlike the ortholog from Listeria monocytogenes shows high activity on glycosylphosphatidylinositol-anchored proteins
Cloning: expression in Listeria monocytogenes. Listeria monocytogenes expressing Bacillus anthracis phosphatidylinositol-specific phospholipase C shows significantly decreased efficiencies of ascape from a phagosome and in cell-to-cell spread
Names used: phosphatidylinositol-specific phospholipase C

Zenewicz, L.A.; Wei, Z.; Goldfine, H.; Shen, H. Phosphatidylinositol-specific phospholipase C of Bacillus anthracis down-modulates the immune response (2005), J. Immunol., 174, 8011-8016.
Organisms: Bacillus anthracis
Natural substrates and products: Bacillus anthracis enzyme down-modulates dendritic cell function und T cell responses, possibly by cleaving GPI-anchored proteins important for TLR-mediated dendritic cell activation
Names used: phosphatidylinositol-specific phospholipase C

Ikezawa, H. Bacterial phosphatidylinositol-specific phospholipase C as membrane-attacking agents and tools for research on GPI-anchored proteins (2004), J. Toxicol. Toxin Rev., 23, 479-508.
Organisms: Bacillus cereus, Bacillus thuringiensis, Listeria monocytogenes, Staphylococcus aureus
Natural substrates and products: the enzyme contributes to listerial infection of epithelial cells and macrophages as a virulence factor cooperating with other factors such as listeriolysin O and phosphatidylcholine-preferring phospholipase C [Listeria monocytogenes]; the enzyme exhibits cytotoxicity against some cultivated cells [Bacillus thuringiensis]
Substrates and products: phosphatidylinositol + H2O -> diacylglycerol + myo-inositol 1,2-cyclic phosphate (at first the enzyme catalyzes phosphate transfer within the molecule of phosphatidylinositol from glycerol OH to 2-OH of myo-inositol, resulting in diacylglycerol and myo-inositol 1,2-cyclic phosphate. Next myo-inositol 1,2-cyclic phosphate is hydrolyzed by the enzyme to inositol 1-phosphate. Since the reaction rate of the first step (phosphotransferase) is 1000 times as much as that of the second step (cyclic phosphodiesterase) myo-inositol 1,2-cyclic phosphate accumulates as one of the major products during enzyme action) [Staphylococcus aureus, Listeria monocytogenes]; phosphatidylinositol + H2O -> diacylglycerol + myo-inositol 1,2-cyclic phosphate (degrades synthetic phosphatidylinositols in the following order dilauroyl > dimyristoly > dioleoyl > dipalmitoyl. At first the enzyme catalyzes phosphate transfer within the molecule of phosphatidylinositol from glycerol OH to 2-OH of myo-inositol, resulting in diacylglycerol and myo-inositol 1,2-cyclic phosphate. Next myo-inositol 1,2-cyclic phosphate is hydrolyzed by the enzyme to inositol 1-phosphate. Since the reaction rate of the first step (phosphotransferase) is 1000 times as much as that of the second step (cyclic phosphodiesterase) myo-inositol 1,2-cyclic phosphate accumulates as one of the major products during enzyme action) [Bacillus thuringiensis]; phosphatidylinositol + H2O -> diacylglycerol + myo-inositol 1,2-cyclic phosphate + D-myo-inositol 1-phosphate (at first the enzyme catalyzes phosphate transfer within the molecule of phosphatidylinositol from glycerol OH to 2-OH of myo-inositol, resulting in diacylglycerol and myo-inositol 1,2-cyclic phosphate. Next myo-inositol 1,2-cyclic phosphate is hydrolyzed by the enzyme to inositol 1-phosphate. Since the reaction rate of the first step (phosphotransferase) is 1000 times as much as that of the second step (cyclic phosphodiesterase) myo-inositol 1,2-cyclic phosphate accumulates as one of the major products during enzyme action) [Bacillus cereus]
Localisation: extracellular [Bacillus cereus]
Source tissue: culture medium [Bacillus cereus]
Application: molecular biology (enzyme is used as a tool in the studies of GPI-anchored proteins) [Staphylococcus aureus, Bacillus cereus, Bacillus thuringiensis]
Names used: phosphatidylinositol-specific phospholipase C [Staphylococcus aureus, Bacillus cereus, Listeria monocytogenes, Bacillus thuringiensis]